dimethylpropiothetin dethiomethylase
KEGG ortholog K28067
Symbol: dddP
EC: 4.4.1.3

## Reactions catalysed
- S,S-Dimethyl-beta-propiothetin <=> Dimethyl sulfide + Acrylic acid (R02574)

## Pathways
- Sulfur metabolism (map00920)
- Metabolic pathways (map01100)
- Microbial metabolism in diverse environments (map01120)
- Sulfur cycle (map01320)

## Functional classification
- Enzymes > 4. Lyases > 4.4  Carbon-sulfur lyases > 4.4.1  Carbon-sulfur lyases (only sub-subclass identified to date) > 4.4.1.3  dimethylpropiothetin dethiomethylase

## Cross-references
- COG: COG0006
- GO: 0047869

## References
- Todd JD et al. The dddP gene, encoding a novel enzyme that converts dimethylsulfoniopropionate into dimethyl sulfide, is widespread in ocean metagenomes and marine bacteria and  also occurs in some Ascomycete fungi. Environ Microbiol 11:1376-85 (2009) doi:10.1111/j.1462-2920.2009.01864.x
